(5Z,8Z,11Z,14Z)-eicosatetraenoate + reduced [NADPH--hemoprotein reductase] + O2 = (18R)-hydroxy-(5Z,8Z,11Z,14Z)-eicosatetraenoate + oxidized [NADPH--hemoprotein reductase] + H2O + H(+)
Rhea reaction RHEA:48736

Left side:
- (5Z,8Z,11Z,14Z)-eicosatetraenoate [arachidonate]: CHEBI:32395; formula C20H31O2, charge -1; SMILES CCCCC/C=C\C/C=C\C/C=C\C/C=C\CCCC(=O)[O-]
- reduced [NADPH--hemoprotein reductase]: GENERIC:11964; reactive part FMNH2 (CHEBI:57618)
- O2 [dioxygen]: CHEBI:15379; formula O2, charge 0; SMILES O=O
Right side:
- (18R)-hydroxy-(5Z,8Z,11Z,14Z)-eicosatetraenoate [18(R)-HETE(1−)]: CHEBI:90790; formula C20H31O3, charge -1; SMILES CC[C@@H](O)CC/C=C\C/C=C\C/C=C\C/C=C\CCCC(=O)[O-]
- oxidized [NADPH--hemoprotein reductase]: GENERIC:11965; reactive part FMN (CHEBI:58210)
- H2O [water]: CHEBI:15377; formula H2O, charge 0; SMILES O
- H(+) [hydron]: CHEBI:15378; formula H, charge 1; SMILES [H+]
Reaction SMILES (left to right): CCCCC/C=C\C/C=C\C/C=C\C/C=C\CCCC(=O)[O-].CC1=C(C)C=C2C(=C1)NC1=C(NC(=O)NC1=O)N2C[C@H](O)[C@H](O)[C@H](O)COP(=O)([O-])[O-].O=O>>CC[C@@H](O)CC/C=C\C/C=C\C/C=C\C/C=C\CCCC(=O)[O-].CC1=C(C)C=C2C(=C1)/N=C1/C(=O)[N-]C(=O)N=C1N2C[C@H](O)[C@H](O)[C@H](O)COP(=O)([O-])[O-].[H]O[H].[H+]
Status: approved, chemically balanced.
Specific form of: (5Z,8Z,11Z,14Z)-eicosatetraenoate + reduced [NADPH--hemoprotein reductase] + O2 = 18-hydroxy-(5Z,8Z,11Z,14Z)-eicosatetraenoate + oxidized [NADPH--hemoprotein reductase] + H2O + H(+) (RHEA:39811)

Enzymes curated in Swiss-Prot (1 proteins, 1 organisms):
- Homo sapiens (Human): CYP4F8, Cytochrome P450 4F8 (P98187; physiological direction left-to-right; experimental; PMID:10791960)

Literature: PMID:10791960
